RHEA:61424: nepetalactol dehydrogenase

Enzyme classification: EC 1.1.1.419, nepetalactol dehydrogenase
Equation: cis-cis-nepetalactol + NAD(+) = cis-cis-nepetalactone + NADH + H(+)
Left side:
- cis-cis-nepetalactol: CHEBI:144485; formula C10H16O2, charge 0; SMILES CC1=COC(O)[C@H]2[C@@H](C)CC[C@@H]12
- NAD(+) [NAD(1−)]: CHEBI:57540; formula C21H26N7O14P2, charge -1; SMILES NC(=O)c1ccc[n+]([C@@H]2O[C@H](COP(=O)([O-])OP(=O)([O-])OC[C@H]3O[C@@H](n4cnc5c(N)ncnc54)[C@H](O)[C@@H]3O)[C@@H](O)[C@H]2O)c1
Right side:
- cis-cis-nepetalactone: CHEBI:144482; formula C10H14O2, charge 0; SMILES CC1=COC(=O)[C@H]2[C@@H](C)CC[C@@H]12
- NADH [NADH(2−)]: CHEBI:57945; formula C21H27N7O14P2, charge -2; SMILES NC(=O)C1=CN([C@@H]2O[C@H](COP(=O)([O-])OP(=O)([O-])OC[C@H]3O[C@@H](n4cnc5c(N)ncnc54)[C@H](O)[C@@H]3O)[C@@H](O)[C@H]2O)C=CC1
- H(+) [hydron]: CHEBI:15378; formula H, charge 1; SMILES [H+]
Reaction SMILES (left to right): [H][C@@]12CC[C@H](C)[C@]1([H])C(O)OC=C2C.NC(=O)C1=CC=C[N+]([C@@H]2O[C@H](COP(=O)([O-])OP(=O)([O-])OC[C@H]3O[C@@H](N4C=NC5=C4N=CN=C5N)[C@H](O)[C@@H]3O)[C@@H](O)[C@H]2O)=C1>>[H][C@@]12CC[C@H](C)[C@]1([H])C(=O)OC=C2C.NC(=O)C1=CN([C@@H]2O[C@H](COP(=O)([O-])OP(=O)([O-])OC[C@H]3O[C@@H](N4C=NC5=C4N=CN=C5N)[C@H](O)[C@@H]3O)[C@@H](O)[C@H]2O)C=CC1.[H+]
Status: approved, chemically balanced.
Cross-references: MetaCyc RXN-20748

Enzymes curated in Swiss-Prot (1 proteins, 1 organisms):
- Nepeta racemosa (Catmint) (Raceme catnip): NEPS1, (+)-cis,trans-nepetalactol synthase NEPS1 (A0A3Q8GL18; physiological direction left-to-right; experimental; PMID:30531909, PMID:30664302)

Literature: PMID:30664302, PMID:30531909
